Curated chemical-gene interactions, Comparative Toxicogenomics Database
Organism: Homo sapiens

Interactions in context:
- the compound binds to and results in decreased activity of KCNH1 protein (PMID 17982510)

Compound: Dibenzoxazepines (MeSH D003989)
